Inosine + Orthophosphate = Hypoxanthine + D-Ribose 1-phosphate ( Purine nucleotides and Nucleosides metabolism )

Organism: Homo sapiens
Source: INOH (Pathway Commons 12) MI0030855

Steps:

1. Transference
Equation: Orthophosphate + Inosine <=> D-Ribose 1-phosphate + Hypoxanthine
Location: cell
Catalyst: NP (PNP)
Follows, from another pathway: Deoxy-inosine + Orthophosphate = 2-Deoxy-D-ribose 1-phosphate + Hypoxanthine ( Purine nucleotides and Nucleosides metabolism ); IMP + Pyrophosphate = Hypoxanthine + D-5-Phospho-ribosyl 1-diphosphate ( Purine nucleotides and Nucleosides metabolism )

Members (1): PNP